# dolichyl-beta-D-mannosyl-phosphate:protein-threonine O-D-mannosyltransferase
KEGG reaction R11399

[Equation]
Dolichyl phosphate D-mannose + [Protein]-L-threonine <=> Dolichyl phosphate + 3-O-(alpha-D-Mannosyl)-L-threonyl-[protein]

[Compounds]
- Dolichyl phosphate (C00110, C20H37O4P(C5H8)n)
- Dolichyl phosphate D-mannose (C03862, C26H47O9P(C5H8)n)
- [Protein]-L-threonine (C19803, C5H8N2O3R2)
- 3-O-(alpha-D-Mannosyl)-L-threonyl-[protein] (C20722, C11H18N2O8R2)

[Substrate-product pairs]
- [Protein]-L-threonine / 3-O-(alpha-D-Mannosyl)-L-threonyl-[protein] (RC00397)

[Enzymes]
- dolichyl-phosphate-mannose---protein mannosyltransferase (EC 2.4.1.109)

[Orthologs]
- dolichyl-phosphate-mannose-protein mannosyltransferase (POMT, pmt, K00728): human POMT1, POMT2; budding yeast PMT2, PMT5, PMT1, PMT7, PMT6, PMT4, PMT3

[Cross-references]
- RHEA: 53399
